A human signalling or metabolic network element (an asterisk marks a variant)

Definition
KITLG -> KIT -> GRB2 -> SOS -> RAS -> RAF -> MEK -> ERK

Steps
Step 1: KITLG activates KIT.
Step 2: KIT activates GRB2.
Step 3: GRB2 activates SOS (SOS1, SOS2).
Step 4: SOS activates RAS (HRAS, KRAS, NRAS).
Step 5: RAS activates RAF (ARAF, BRAF, RAF1).
Step 6: RAF activates MEK (MAP2K1, MAP2K2).
Step 7: MEK activates ERK (MAPK1, MAPK3).

Genes
- KITLG; KIT ligand (GeneID 4254)
- KIT; KIT proto-oncogene receptor tyrosine kinase (GeneID 3815)
- GRB2; growth factor receptor bound protein 2 (GeneID 2885)
- SOS1; SOS Ras/Rac guanine nucleotide exchange factor 1 (GeneID 6654)
- SOS2; SOS Ras/Rho guanine nucleotide exchange factor 2 (GeneID 6655)
- HRAS; HRas proto-oncogene, GTPase (GeneID 3265)
- KRAS; KRAS proto-oncogene, GTPase (GeneID 3845)
- NRAS; NRAS proto-oncogene, GTPase (GeneID 4893)
- ARAF; A-Raf proto-oncogene, serine/threonine kinase (GeneID 369)
- BRAF; B-Raf proto-oncogene, serine/threonine kinase (GeneID 673)
- RAF1; Raf-1 proto-oncogene, serine/threonine kinase (GeneID 5894)
- MAP2K1; mitogen-activated protein kinase kinase 1 (GeneID 5604)
- MAP2K2; mitogen-activated protein kinase kinase 2 (GeneID 5605)
- MAPK1; mitogen-activated protein kinase 1 (GeneID 5594)
- MAPK3; mitogen-activated protein kinase 3 (GeneID 5595)

This network is KITLG-KIT-RAS-ERK signaling pathway.
KEGG network element N00215, Homo sapiens
Type: Reference

Network maps
- Acute myeloid leukemia (nt06275)
- ERK signaling (cancer) (nt06210)

Pathways
- MAPK signaling pathway (hsa04010)

References
- Mithraprabhu S and Loveland KL. Control of KIT signalling in male germ cells: what can we learn from other systems? Reproduction 138:743-57 (2009) doi:10.1530/REP-08-0537
- Draber P et al. Signal transduction and chemotaxis in mast cells. Eur J Pharmacol 778:11-23 (2016) doi:10.1016/j.ejphar.2015.02.057
- Liang J et al. The C-kit receptor-mediated signal transduction and tumor-related diseases. Int J Biol Sci 9:435-43 (2013) doi:10.7150/ijbs.6087
